Organism: Homo sapiens
Source: HTRIdb
Content: experimentally verified transcription factor binding to human genes, grouped by technique and paper

Electrophoretic Mobility Shift Assay, PMID 17682124 (1):
PRDM1

Electrophoretic Mobility Shift Assay, PMID 8627152 (1):
- XBP1 (X-box binding protein 1)

Transcription factor: PAX5 (paired box 5)
